MNXR167968: reaction in the MetaNetX namespace

Reaction: a N-[omega-(9R)-hydroperoxy-(10E,12Z)-octadecadienoyloxy]-acylsphin-4E-enine = a N-[omega-(9R,10R)-epoxy-(13R)-hydroxy-(11E)-octadecenoyloxy]-acylsphing-4E-enine
Not balanced or not checked.
Compounds:
- a N-[omega-(9R)-hydroperoxy-(10E,12Z)-octadecadienoyloxy]-acylsphin-4E-enine (MNXM158427; chebi:77889), C37H67NO7*, charge 0, SMILES CCCCC/C=C\C=C\[C@@H](CCCCCCCC(=O)O[*]C(=O)N[C@@H](CO)[C@H](O)/C=C/CCCCCCCCCCCCC)OO
- a N-[omega-(9R,10R)-epoxy-(13R)-hydroxy-(11E)-octadecenoyloxy]-acylsphing-4E-enine (MNXM158428; chebi:77891), C37H67NO7*, charge 0, SMILES CCCCCCCCCCCCC/C=C/[C@@H](O)[C@H](CO)NC(=O)[*]OC(=O)CCCCCCC[C@H]1O[C@@H]1/C=C/[C@H](O)CCCCC

The same reaction in each source database:
- Rhea 41243: a N-[omega-(9R)-hydroperoxy-(10E,12Z)-octadecadienoyloxy]-acylsphin-4E-enine = a N-[omega-(9R,10R)-epoxy-(13R)-hydroxy-(11E)-octadecenoyloxy]-acylsphing-4E-enine
